# MYO1C
Organism: Homo sapiens
Identifier: O00159
Protein name: Unconventional myosin-Ic

Regulation collected from pathway and interaction resources:
1. MAP3K3 (Mitogen-activated protein kinase kinase kinase 3) acts on MYO1C [PhosphoPoint, SPIKE; PMID 14743216, 17145710]
2. RIPK3 (Receptor-interacting serine/threonine-protein kinase 3) acts on MYO1C [PhosphoPoint, SPIKE; PMID 14743216, 17145710]
3. DNM2 (Dynamin-2) activates MYO1C [SIGNOR; PMID 17257598]
4. GSK3B (Glycogen synthase kinase-3 beta) activates MYO1C [SIGNOR; PMID 24901984]
5. MYC (Myc proto-oncogene protein) inhibits MYO1C [SPIKE; PMID 17093053]
6. Binding partners, no direction known: CALM1 [HINT, SPIKE; PMID 24636949, 35271311, 17050716]; CDH23 [SPIKE; PMID 17050716]; PTP4A3 [HINT, SPIKE; PMID 17353931, 33961781, 17145710]

Intercellular roles and location: intracellular